A biochemical reaction

Equation:
trans,trans-Farnesyl diphosphate <=> (+)-delta-Selinene + Diphosphate

Compounds:
- Diphosphate (C00013, H4P2O7)
- trans,trans-Farnesyl diphosphate (C00448, C15H28O7P2)
- (+)-delta-Selinene (C19742, C15H24)

Substrate-product pairs:
- trans,trans-Farnesyl diphosphate / (+)-delta-Selinene (RC02583)

Pathways:
- Sesquiterpenoid and triterpenoid biosynthesis (map00909)

This reaction is (2E,6E)-farnesyl-diphosphate diphosphate-lyase [(+)-delta-selinene-forming].
KEGG reaction R09616

Enzymes:
- (+)-delta-selinene synthase (EC 4.2.3.76)

Orthologs:
- (+)-delta-selinene synthase (AG4, K15806)

Cross-references:
- RHEA: 30426
